Probable G-protein coupled receptor 83 (gene GPR83, UniProt Q9NYM4, HMDBP13634); also called G-protein coupled receptor 72

Organism: Homo sapiens
Specific function: Orphan receptor. Could be a neuropeptide Y receptor.
Domains: 7tm_1 (PF00001)

Associated metabolites:
Neuropeptide Y

Pathways:
Neuroactive ligand-receptor interaction (map04080)

Gene Ontology:
Biological process: negative regulation of inflammatory response to antigenic stimulus; G-protein coupled receptor signaling pathway; response to glucocorticoid stimulus
Cellular component: plasma membrane; non-motile cilium; cilium; integral to membrane
Molecular function: G protein-coupled receptor activity; neuropeptide Y receptor activity

References:
PMID 14702039, PMID 15489334, PMID 10819331, PMID 10760605